Pyridoxal 5'-phosphate salvage: steps and enzymes across species

Class: Cofactor metabolism. Curated in 365 organisms.

Sub-pathway: pyridoxal 5'-phosphate from pyridoxal
Step 1 of 1:
- Pyridoxal kinase PdxY (EC 2.7.1.35), 63 proteins: pyridoxal + ATP = pyridoxal 5'-phosphate + ADP + H(+)
- Pyridoxine/pyridoxal/pyridoxamine kinase (EC 2.7.1.35), 35 proteins: pyridoxal + ATP = pyridoxal 5'-phosphate + ADP + H(+); pyridoxine + ATP = pyridoxine 5'-phosphate + ADP + H(+); pyridoxamine + ATP = pyridoxamine 5'-phosphate + ADP + H(+)
- Pyridoxal kinase (EC 2.7.1.35), 9 proteins: pyridoxal + ATP = pyridoxal 5'-phosphate + ADP + H(+); pyridoxamine + ATP = pyridoxamine 5'-phosphate + ADP + H(+); pyridoxine + ATP = pyridoxine 5'-phosphate + ADP + H(+)
- Putative pyridoxal kinase PdxY (EC 2.7.1.35), 1 protein: pyridoxal + ATP = pyridoxal 5'-phosphate + ADP + H(+)

Sub-pathway: pyridoxamine 5'-phosphate from pyridoxamine
Step 1 of 1:
- Pyridoxine/pyridoxal/pyridoxamine kinase (EC 2.7.1.35), 35 proteins: pyridoxal + ATP = pyridoxal 5'-phosphate + ADP + H(+); pyridoxine + ATP = pyridoxine 5'-phosphate + ADP + H(+); pyridoxamine + ATP = pyridoxamine 5'-phosphate + ADP + H(+)
- Pyridoxal kinase (EC 2.7.1.35), 7 proteins: pyridoxal + ATP = pyridoxal 5'-phosphate + ADP + H(+); pyridoxamine + ATP = pyridoxamine 5'-phosphate + ADP + H(+); pyridoxine + ATP = pyridoxine 5'-phosphate + ADP + H(+)

Sub-pathway: pyridoxal 5'-phosphate from pyridoxamine 5'-phosphate
Step 1 of 1:
- Pyridoxine/pyridoxamine 5'-phosphate oxidase (EC 1.4.3.5), 344 proteins: pyridoxamine 5'-phosphate + O2 + H2O = pyridoxal 5'-phosphate + H2O2 + NH4(+); pyridoxine 5'-phosphate + O2 = pyridoxal 5'-phosphate + H2O2
- Pyridoxine-5'-phosphate oxidase (EC 1.4.3.5), 5 proteins: pyridoxamine 5'-phosphate + O2 + H2O = pyridoxal 5'-phosphate + H2O2 + NH4(+); pyridoxine 5'-phosphate + O2 = pyridoxal 5'-phosphate + H2O2
- Pyridoxine/pyridoxamine 5'-phosphate oxidase 2 (EC 1.4.3.5), 3 proteins: pyridoxamine 5'-phosphate + O2 + H2O = pyridoxal 5'-phosphate + H2O2 + NH4(+); pyridoxine 5'-phosphate + O2 = pyridoxal 5'-phosphate + H2O2
- Pyridoxine/pyridoxamine 5'-phosphate oxidase 1 (EC 1.4.3.5), 2 proteins: pyridoxamine 5'-phosphate + O2 + H2O = pyridoxal 5'-phosphate + H2O2 + NH4(+); pyridoxine 5'-phosphate + O2 = pyridoxal 5'-phosphate + H2O2
- Probable pyridoxamine 5'-phosphate oxidase (EC 1.4.3.5), 1 protein: pyridoxamine 5'-phosphate + O2 + H2O = pyridoxal 5'-phosphate + H2O2 + NH4(+); pyridoxine 5'-phosphate + O2 = pyridoxal 5'-phosphate + H2O2
- Pyridoxamine 5'-phosphate oxidase (EC 1.4.3.5), 1 protein: pyridoxamine 5'-phosphate + O2 + H2O = pyridoxal 5'-phosphate + H2O2 + NH4(+); pyridoxine 5'-phosphate + O2 = pyridoxal 5'-phosphate + H2O2
- Putative pyridoxamine 5'-phosphate oxidase (EC 1.4.3.5), 1 protein: pyridoxamine 5'-phosphate + O2 + H2O = pyridoxal 5'-phosphate + H2O2 + NH4(+); pyridoxine 5'-phosphate + O2 = pyridoxal 5'-phosphate + H2O2
- Pyridoxine/pyridoxamine 5'-phosphate oxidase 1, chloroplastic (EC 1.4.3.5, 5.1.99.6), 1 protein: pyridoxamine 5'-phosphate + O2 + H2O = pyridoxal 5'-phosphate + H2O2 + NH4(+); pyridoxine 5'-phosphate + O2 = pyridoxal 5'-phosphate + H2O2; (6R)-NADHX = (6S)-NADHX; (6R)-NADPHX = (6S)-NADPHX

Sub-pathway: pyridoxine 5'-phosphate from pyridoxine
Step 1 of 1:
- Pyridoxine/pyridoxal/pyridoxamine kinase (EC 2.7.1.35), 35 proteins: pyridoxal + ATP = pyridoxal 5'-phosphate + ADP + H(+); pyridoxine + ATP = pyridoxine 5'-phosphate + ADP + H(+); pyridoxamine + ATP = pyridoxamine 5'-phosphate + ADP + H(+)
- Pyridoxal kinase (EC 2.7.1.35), 7 proteins: pyridoxal + ATP = pyridoxal 5'-phosphate + ADP + H(+); pyridoxamine + ATP = pyridoxamine 5'-phosphate + ADP + H(+); pyridoxine + ATP = pyridoxine 5'-phosphate + ADP + H(+)

Sub-pathway: pyridoxal 5'-phosphate from pyridoxine 5'-phosphate
Step 1 of 1:
- Pyridoxine/pyridoxamine 5'-phosphate oxidase (EC 1.4.3.5), 344 proteins: pyridoxamine 5'-phosphate + O2 + H2O = pyridoxal 5'-phosphate + H2O2 + NH4(+); pyridoxine 5'-phosphate + O2 = pyridoxal 5'-phosphate + H2O2
- Pyridoxine-5'-phosphate oxidase (EC 1.4.3.5), 5 proteins: pyridoxamine 5'-phosphate + O2 + H2O = pyridoxal 5'-phosphate + H2O2 + NH4(+); pyridoxine 5'-phosphate + O2 = pyridoxal 5'-phosphate + H2O2
- Pyridoxine/pyridoxamine 5'-phosphate oxidase 2 (EC 1.4.3.5), 3 proteins: pyridoxamine 5'-phosphate + O2 + H2O = pyridoxal 5'-phosphate + H2O2 + NH4(+); pyridoxine 5'-phosphate + O2 = pyridoxal 5'-phosphate + H2O2
- Pyridoxine/pyridoxamine 5'-phosphate oxidase 1 (EC 1.4.3.5), 2 proteins: pyridoxamine 5'-phosphate + O2 + H2O = pyridoxal 5'-phosphate + H2O2 + NH4(+); pyridoxine 5'-phosphate + O2 = pyridoxal 5'-phosphate + H2O2
- Probable pyridoxamine 5'-phosphate oxidase (EC 1.4.3.5), 1 protein: pyridoxamine 5'-phosphate + O2 + H2O = pyridoxal 5'-phosphate + H2O2 + NH4(+); pyridoxine 5'-phosphate + O2 = pyridoxal 5'-phosphate + H2O2
- Pyridoxamine 5'-phosphate oxidase (EC 1.4.3.5), 1 protein: pyridoxamine 5'-phosphate + O2 + H2O = pyridoxal 5'-phosphate + H2O2 + NH4(+); pyridoxine 5'-phosphate + O2 = pyridoxal 5'-phosphate + H2O2
- Putative pyridoxamine 5'-phosphate oxidase (EC 1.4.3.5), 1 protein: pyridoxamine 5'-phosphate + O2 + H2O = pyridoxal 5'-phosphate + H2O2 + NH4(+); pyridoxine 5'-phosphate + O2 = pyridoxal 5'-phosphate + H2O2
- Pyridoxine 5'-phosphate oxidase (EC 1.4.3.5), 1 protein: pyridoxine 5'-phosphate + O2 = pyridoxal 5'-phosphate + H2O2
- Pyridoxine/pyridoxamine 5'-phosphate oxidase 1, chloroplastic (EC 1.4.3.5, 5.1.99.6), 1 protein: pyridoxamine 5'-phosphate + O2 + H2O = pyridoxal 5'-phosphate + H2O2 + NH4(+); pyridoxine 5'-phosphate + O2 = pyridoxal 5'-phosphate + H2O2; (6R)-NADHX = (6S)-NADHX; (6R)-NADPHX = (6S)-NADPHX
